Organism: Escherichia coli O127:H6 (strain E2348/69 / EPEC)

Sub-pathway: 4-aminobutanal from putrescine (transaminase route)
Step 1 of 1: Putrescine aminotransferase, gene patA (E2348C_3366), UniProt B7UIY0, EC 2.6.1.82, 2.6.1.29
  an alkane-alpha,omega-diamine + 2-oxoglutarate => an omega-aminoaldehyde + L-glutamate [RHEA:18217]
  putrescine + 2-oxoglutarate => 1-pyrroline + L-glutamate + H2O [RHEA:12268]
  cadaverine + 2-oxoglutarate => 5-aminopentanal + L-glutamate [RHEA:61624]
  Cofactors: pyridoxal 5'-phosphate
  Evidence for the pathway: by sequence model

Sub-pathway: 4-aminobutanoate from 4-aminobutanal
Step 1 of 1: Gamma-aminobutyraldehyde dehydrogenase, gene patD (E2348C_1584), UniProt B7URJ0, EC 1.2.1.19, 1.2.1.-
  4-aminobutanal + NAD(+) + H2O => 4-aminobutanoate + NADH + 2 H(+) [RHEA:19105]
  5-aminopentanal + NAD(+) + H2O => 5-aminopentanoate + NADH + 2 H(+) [RHEA:61632]
  Evidence for the pathway: by sequence model

Pathway: putrescine degradation (amine and polyamine degradation) in Escherichia coli O127:H6 (strain E2348/69 / EPEC).
